(S)-allantoin degradation in Escherichia coli O139:H28 (strain E24377A / ETEC)

Class: Nitrogen metabolism

Member: Ureidoglycolate lyase, gene allA (EcE24377A_0542), UniProt A7ZIR2, EC 4.3.2.3
  (S)-ureidoglycolate = urea + glyoxylate [RHEA:11304]
  Cofactors: Ni(2+)
  Function: Catalyzes the catabolism of the allantoin degradation intermediate (S)-ureidoglycolate, generating urea and glyoxylate. Involved in the anaerobic utilization of allantoin as sole nitrogen source. Reinforces the induction of genes involved in the degradation of allantoin and glyoxylate by producing glyoxylate.
  Evidence for the pathway: by sequence model

Sub-pathway: allantoate from (S)-allantoin
Step 1 of 1: Allantoinase, gene allB (EcE24377A_0548), UniProt A7ZIR8, EC 3.5.2.5
  (S)-allantoin + H2O = allantoate + H(+) [RHEA:17029]
  Cofactors: Zn(2+)
  Evidence for the pathway: by sequence model
